Relations of Homo sapiens INHBA in Comparative Toxicogenomics Database, through Pathway Commons
Gene-to-gene relations here were derived automatically, often by joining two papers through a shared chemical. They need not mean that one gene acts on the other.

INHBA catalyses a step that follows the step catalysed by ADCYAP1 [PMID 19926922, 20660033]; ADCYAP1R1 [PMID 19926922, 20660033]; ADIPOQ [PMID 19081562, 20660033]; AKR1C4 [PMID 20660033, 21570127]; BMP2 [PMID 20639315, 20660033, 23313114]; CGA [PMID 20660033, 20926582]; CGB3 [PMID 16085667, 18191855, 18832102, 19368227, 19541795, 20130263 and 12 more]; CGB5 [PMID 16085667, 18191855, 18832102, 19368227, 19541795, 20130263 and 12 more]; CGB8 [PMID 16085667, 18191855, 18832102, 19368227, 19541795, 20130263 and 12 more]; CRH [PMID 17170093, 20660033]; CX3CL1 [PMID 18292196, 20660033]; CYP11A1 [PMID 11502818, 15819722, 20660033]; F2 [PMID 20660033, 22207716]; F2R [PMID 20660033, 22207716]; F2RL3 [PMID 20660033, 22207716]; FGF9 [PMID 20660033, 22798350, 22872763]; FSHB [PMID 17099214, 17656051, 18325989, 18511507, 18535249, 19081562 and 13 more]; GNRH1 [PMID 19261682, 20660033]; GSTA1 [PMID 20660033, 23650189]; GSTA3 [PMID 18426392, 20660033, 23650189]; HSD3B1 [PMID 16054388, 20660033]; IGF1 [PMID 17656051, 19081562, 20660033, 21239528, 21315524, 21885231 and 3 more]; LEP [PMID 19849856, 20660033]; LEPR [PMID 19849856, 20660033]; LHB [PMID 16740971, 17154301, 19617652, 19926922, 20660033, 21220312 and 7 more].
INHBA catalyses a step that follows the step catalysed by NAMPT [PMID 20660033, 23315983]; NOG [PMID 20639315, 20660033]; NR5A1 [PMID 20045459, 20660033]; PAEP [PMID 15852231, 20660033]; PAPPA [PMID 20130263, 20660033]; POMC [PMID 19489000, 20660033, 21332028]; PRL [PMID 12650681, 20660033]; RAD50 [PMID 20660033, 21520325]; SMAD2 [PMID 20660033]; SMAD3 [PMID 20660033]; TGFB1 [PMID 18511507, 20660033]; TNF [PMID 16891052, 19092986, 20660033]; VIP [PMID 19926922, 20660033].
INHBA changes the state of IL11; PRL [PMID 20074812]; SMAD2 [PMID 11024047, 12063393, 14978253, 15087470, 16140969, 17906079 and 2 more].
INHBA controls expression of A2M [PMID 34480604]; ABCC1 [PMID 34480604]; ACSL5 [PMID 34480604]; ACTN2 [PMID 34480604]; AFP [PMID 34480604]; ALB [PMID 34480604]; ALDOA [PMID 34480604]; AMHR2 [PMID 34480604]; ANXA1 [PMID 34480604]; APOA1 [PMID 34480604]; ASCL1 [PMID 34480604]; BGLAP [PMID 23589129]; BMP5 [PMID 34480604]; CDC20 [PMID 34480604]; CDH10 [PMID 34480604]; CEACAM6 [PMID 34480604]; CIDEC [PMID 34480604]; COL3A1 [PMID 34480604]; CRYAB [PMID 34480604]; CYP24A1 [PMID 34480604]; CYP26B1 [PMID 34480604]; CYP3A5 [PMID 34480604]; DCC [PMID 34480604]; DCN [PMID 34480604]; DCX [PMID 34480604].
INHBA controls expression of DHRS9 [PMID 34480604]; DNAJB1 [PMID 34480604]; EBF3 [PMID 34480604]; ECSCR [PMID 34480604]; EGLN3 [PMID 34480604]; ELAVL3 [PMID 34480604]; ELAVL4 [PMID 34480604]; EMX2 [PMID 34480604]; ESRG [PMID 34480604]; FABP1 [PMID 34480604]; FAH [PMID 34480604]; FBXO32 [PMID 34480604]; FGB [PMID 34480604]; FGF7 [PMID 34480604]; FGG [PMID 34480604]; FLRT3 [PMID 34480604]; FLT1 [PMID 34480604]; FOXD3 [PMID 34480604]; FOXG1 [PMID 34480604]; GADD45A [PMID 34480604]; GATA6 [PMID 34480604]; GCLC [PMID 34480604]; GCLM [PMID 34480604]; GPR183 [PMID 34480604]; GPX2 [PMID 34480604].
INHBA controls expression of GRIA2 [PMID 34480604]; GRIA3 [PMID 34480604]; GSTA1 [PMID 34480604]; GSTA2 [PMID 34480604]; GSTO1 [PMID 34480604]; GSTP1 [PMID 34480604]; GUCY1A1 [PMID 34480604]; H2BC14 [PMID 34480604]; HAND2 [PMID 34480604]; HAVCR1 [PMID 34480604]; HES5 [PMID 34480604]; HMGCS2 [PMID 34480604]; HMOX1 [PMID 34480604]; HOXA1 [PMID 34480604]; HOXA2 [PMID 34480604]; HOXB3 [PMID 34480604]; HOXD4 [PMID 34480604]; HOXD8 [PMID 34480604]; HSD3B1 [PMID 34480604]; IFI44 [PMID 34480604]; IGFBP7 [PMID 34480604]; IL1R1 [PMID 34480604]; ISL1 [PMID 34480604]; KEAP1 [PMID 34480604]; KRT6A [PMID 34480604].
INHBA controls expression of LCK [PMID 34480604]; LEF1 [PMID 34480604]; LUM [PMID 34480604]; MAFG [PMID 34480604]; MLIP [PMID 34480604]; MMP1 [PMID 34480604]; MPZL1 [PMID 34480604]; MYL4 [PMID 34480604]; NEUROG2 [PMID 34480604]; NQO1 [PMID 34480604]; NR2F1 [PMID 34480604]; NR2F2 [PMID 34480604]; OLIG2 [PMID 34480604]; OTX2 [PMID 34480604]; PDE1A [PMID 34480604]; PLN [PMID 34480604]; POU5F1 [PMID 34480604]; RARA [PMID 34480604]; RBM20 [PMID 34480604]; RRAD [PMID 34480604]; SCARB1 [PMID 34480604]; SCN2A [PMID 34480604]; SEMA3C [PMID 34480604]; SERPINA1 [PMID 34480604]; SERPINE1.
INHBA controls expression of SFRP2 [PMID 34480604]; SH3BP5 [PMID 34480604]; SLCO2B1 [PMID 34480604]; SOX1 [PMID 34480604]; SOX2 [PMID 34480604]; SPTSSB [PMID 34480604]; SQSTM1 [PMID 34480604]; SRXN1 [PMID 34480604]; STMN2 [PMID 34480604]; TBX2 [PMID 34480604]; TF [PMID 34480604]; TFAP2A [PMID 34480604]; TFAP2B [PMID 34480604]; TM4SF4 [PMID 34480604]; TTR [PMID 34480604]; TXNRD1 [PMID 34480604]; UGT2A3 [PMID 34480604]; VCAM1 [PMID 34480604]; VGLL1 [PMID 34480604]; VTN [PMID 34480604]; ZFAND2A [PMID 34480604].
INHBA has its expression controlled by AGT; DLGAP1-AS2 [PMID 33656867]; ESR2 [PMID 19059307]; FSHB [PMID 18535249]; IL1B [PMID 17636213]; INS [PMID 28628672]; NOG [PMID 27188386]; TGFB1 [PMID 30165855].
INHBA has its state changed by ADCYAP1 [PMID 7733904, 17636213, 19926922, 20074812]; ADCYAP1R1 [PMID 17636213, 19926922]; ADIPOQ [PMID 17636213, 18931039, 19081562, 20074812]; ADRB1 [PMID 11562432, 12761341, 14502278, 14730417, 15060759, 17200720 and 3 more]; ADRB2 [PMID 10516654, 10952688, 11562432, 12920204, 14730417, 16036225 and 7 more]; ADRB3 [PMID 10952688, 14730417, 20074812]; AKR1C3 [PMID 17636213, 19010312, 20036328]; AKR1C4 [PMID 17636213, 21570127]; AVP [PMID 20074812, 20683494]; AVPR2 [PMID 20074812, 20683494, 33638691]; BMP15 [PMID 17636213, 22366471]; BMP2 [PMID 17636213, 20639315, 23313114]; CALCA [PMID 15297469, 17295025, 18463244, 20074812]; CGA [PMID 17636213, 19501113, 20074812, 20378682, 20926582, 21642635 and 4 more]; CGB3 [PMID 8263139, 16085667, 17636213, 18191855, 18832102, 19368227 and 16 more]; CGB5 [PMID 8263139, 16085667, 17636213, 18191855, 18832102, 19368227 and 16 more]; CGB8 [PMID 8263139, 16085667, 17636213, 18191855, 18832102, 19368227 and 16 more]; CNR1 [PMID 10422789, 11730719, 17953657, 20074812, 27429655]; CNR2 [PMID 17558435, 20074812, 27429655]; COMT [PMID 15288375, 17636213]; CRH [PMID 17170093, 17636213, 20074812, 20702571]; CRHR1 [PMID 20074812, 20702571]; CX3CL1 [PMID 17636213, 18292196]; CYP11A1 [PMID 11502818, 15819722, 17636213]; CYP19A1 [PMID 9435150, 16024248, 16030167, 16054388, 16569475, 17636213 and 4 more].
INHBA has its state changed by CYP1A1 [PMID 17636213, 31374317]; CYP2C19 [PMID 9714305, 17636213]; DRD1 [PMID 20074812]; DRD2 [PMID 17958328, 20074812]; ESR1 [PMID 16061840, 17636213, 19766106, 20074812]; ESR2 [PMID 19766106, 20074812]; ESRRA [PMID 17636213, 20351196]; F2 [PMID 17636213, 22207716]; F2R [PMID 17636213, 22207716]; F2RL3 [PMID 17636213, 22207716]; FGF8 [PMID 17636213]; FGF9 [PMID 17636213, 22798350, 22872763]; FSHB [PMID 8263139, 17028438, 17099214, 17636213, 17656051, 18325989 and 24 more]; FSHR [PMID 20074812]; GCG [PMID 20074812, 25191754]; GDF9 [PMID 17636213, 22366471]; GHRH [PMID 20074812, 22308467]; GIP [PMID 20074812, 25191754]; GIPR [PMID 20074812, 25191754]; GLP1R [PMID 20074812, 25191754]; GNAL [PMID 15598656, 20074812]; GNAS [PMID 11895442, 15598656, 20074812]; GNRH1 [PMID 17636213, 19261682]; GPBAR1 [PMID 17963371, 20074812]; GSTA1 [PMID 17636213, 23650189].
INHBA has its state changed by GSTA3 [PMID 17636213, 18426392, 23650189]; HCAR2 [PMID 17124637, 20074812, 20655299]; HCAR3 [PMID 19237584, 20074812]; HRH1 [PMID 2419744, 20074812]; HRH2 [PMID 9187264, 9681472, 12065605, 20074812]; HSD17B1 [PMID 16054388, 17636213, 18855374]; HSD17B12 [PMID 16166196, 17280614, 17636213, 17641292]; HSD17B2 [PMID 16054388, 17636213]; HSD17B4 [PMID 16054388, 17636213]; HSD17B7 [PMID 16054388, 17636213]; HSD3B1 [PMID 16054388, 17636213]; HTR1A [PMID 11356925, 20074812, 20580787]; HTR1B [PMID 11134654, 20074812]; HTR7 [PMID 10720076, 14578406, 19509219, 20074812]; IGF1 [PMID 17636213, 17656051, 19081562, 21239528, 21315524, 21885231 and 4 more]; IGF2 [PMID 17636213, 24055520]; IL1B [PMID 8904084, 17636213, 17709599, 20074812]; IL4 [PMID 12230500, 20074812]; LEP [PMID 11342529, 17636213, 19849856, 20074812]; LEPR [PMID 17636213, 19849856]; LHB [PMID 6430271, 8263139, 16740971, 17154301, 17636213, 19394185 and 13 more]; LHCGR [PMID 20074812]; NAMPT [PMID 17636213, 23315983]; NOG [PMID 17636213, 20639315]; NR5A1 [PMID 17636213, 20045459].
INHBA has its state changed by PAEP [PMID 15852231, 17636213]; PAPPA [PMID 17636213, 20130263]; PDE4B [PMID 20074812]; PEBP1 [PMID 20074812, 26670611]; POMC [PMID 17636213, 19489000, 21332028]; PRL [PMID 2943108, 12650681, 17636213]; PTGER2 [PMID 20074812]; PTGER4 [PMID 20074812]; PTHLH [PMID 10600786, 20074812]; RAD50 [PMID 17636213, 21520325]; SLC6A2 [PMID 17234900, 20074812]; SLC6A3 [PMID 15764732, 17234900, 20074812]; SLC6A4 [PMID 17234900, 20074812]; SMAD2 [PMID 17636213]; SMAD3 [PMID 17636213]; SST [PMID 20074812, 22056254]; SSTR2 [PMID 20074812, 22056254]; SULT1E1 [PMID 17636213]; TAAR1 [PMID 20074812]; TGFB1 [PMID 17636213, 18511507, 18635743]; TNF [PMID 16030167, 16891052, 17636213, 19092986]; TSHB [PMID 20074812, 21072367, 21123444]; TSHR [PMID 20074812, 21123444]; VIP [PMID 7733904, 17636213, 19926922, 20074812]; VIPR2 [PMID 7733904, 20074812].
INHBA has its state changed by WNT5A [PMID 20074812, 20685861].
INHBA is affected by 17beta-estradiol [PMID 15972882, 17255206, 17636213, 20660070, 20876846, 21177794 and 5 more]; 2,2',4,4',5,5'-hexachlorobiphenyl [PMID 23146750]; 2,2',4,4'-Tetrabromodiphenyl ether [PMID 32653021]; 3',5'-cyclic AMP [PMID 20074812]; 3-Nitrobenzanthrone [PMID 34036453]; 3-isobutyl-1-methyl-7H-xanthine [PMID 28628672]; 4,4'-sulfonyldiphenol [PMID 33476716]; 8-Br-cAMP [PMID 20147733, 22079614]; Arsenic [PMID 24675094]; Arsenic Trioxide [PMID 20458559]; CGP 52608 [PMID 28238834]; Glyphosate [PMID 31295307]; N(alpha)-methyl-L-tryptophan [PMID 31054353]; O-methyleugenol [PMID 15618236, 32234424]; S-(1,2-dichlorovinyl)-L-cysteine [PMID 35811015]; Tungsten carbide [PMID 18078969]; Zinc deficiency [PMID 18593933]; acrolein [PMID 32699268]; aflatoxin B1 [PMID 22100608, 23630614, 27153756]; all-trans-retinoic acid [PMID 21934132]; alpha-pinene [PMID 32699268]; amphotericin B [PMID 28534445]; aristolochic acid A [PMID 33212167]; belinostat [PMID 26272509, 27188386]; benzo[a]pyrene [PMID 15894712, 19770486, 27901495, 32234424].
INHBA is affected by bis(2-chloroethyl) sulfide [PMID 33491125]; bis(2-ethylhexyl) phthalate [PMID 31163220]; bisphenol A [PMID 33476716, 37894381]; busulfan [PMID 12966370, 22286157]; butanal [PMID 26079696]; cadmium atom [PMID 21120746, 21694771, 30125854]; calcitriol [PMID 16002434, 23589129]; cholesterol [PMID 26296894]; cobalt atom [PMID 18078969]; crocidolite asbestos [PMID 23634900, 24160326, 25351596, 25757056, 29279043]; crotonaldehyde [PMID 20471460]; cyclosporin A [PMID 22147139, 27989131]; dexamethasone [PMID 22733784, 25047013, 28628672]; dioxygen [PMID 20042640, 20660070, 26516004]; dorsomorphin [PMID 27188386]; doxorubicin [PMID 29803840]; entinostat [PMID 26272509, 27188386]; formaldehyde [PMID 27664576]; geldanamycin [PMID 26705709]; genistein [PMID 22228119]; hydroquinone [PMID 31256213]; indometacin [PMID 28628672]; isoflavones [PMID 16365062]; lipopolysaccharide [PMID 35811015]; malathion [PMID 37047231].
INHBA is affected by methylisothiazolinone [PMID 31629900]; methylmercury chloride [PMID 23179753, 27188386]; mifepristone [PMID 17584828]; nickel dichloride [PMID 17312168]; nickel sulfate [PMID 16780908]; ozone [PMID 32699268]; paracetamol [PMID 12560755, 22230336, 26690555, 33387578]; paraquat [PMID 22563483, 32680482, 34097952]; pepstatin A [PMID 20660070]; phenylmercury acetate [PMID 27188386]; pinostrobin [PMID 37777166]; progesterone [PMID 17636213, 18070364, 20660070, 22285243]; propanal [PMID 26079696]; raloxifene hydrochloride [PMID 19059307]; silicon dioxide [PMID 22300531, 25351596, 25895662, 29341224]; sodium arsenite [PMID 20020861, 29301061, 34032870, 37682722]; sunitinib [PMID 31533062]; tamoxifen [PMID 19059307]; tert-butyl hydroperoxide [PMID 15336504]; testosterone [PMID 18535249]; thapsigargin [PMID 21694771]; torcetrapib [PMID 23228038]; trichostatin A [PMID 26705709]; triclosan [PMID 20507366]; tunicamycin [PMID 33545341].
INHBA is affected by valproic acid [PMID 19101580, 24383497, 26705709, 27188386, 28001369, 29154799]; valsartan [PMID 19225232]; volatile organic compound [PMID 32699268]; xylitol [PMID 32275922].
INHBA is in a complex with RORA.